Category: Familial primary pulmonary hypertension
Organism: Homo sapiens
Source: DisGeNet, disease

Members (11):
ACVRL1, BMPR2, CAV1, EIF2AK4, ENG, HDAC1, HDAC4, HDAC5, KCNK3, SMAD9, TBX4